L-lysine biosynthesis via AAA pathway in Cryptococcus deneoformans (strain JEC21 / ATCC MYA-565) (Cryptococcus neoformans var. neoformans serotype D)

Class: Amino-acid biosynthesis

Sub-pathway: L-alpha-aminoadipate from 2-oxoglutarate
Step 3 of 5: Homoaconitase, mitochondrial, gene LYS4 (CNK00580), UniProt P0CM02, EC 4.2.1.36
  (2R,3S)-homoisocitrate = cis-homoaconitate + H2O [RHEA:15485]
  Cofactors: [4Fe-4S] cluster
  Location: Mitochondrion
